FBXO22
Type: protein
Organism: Homo sapiens
Identifier: Q8NEZ5
Protein name: F-box only protein 22

Curated causal relations that act on it:
heme (small molecule) up-regulates the activity of FBXO22 by chemical activation.
  Evidence (PMID 31257023; Homo sapiens): Here, we show that heme triggers the degradation of Bach1, a pro-metastatic transcription factor, by promoting its interaction with the ubiquitin ligase Fbxo22.